# IL20RB+IL22RA1
Organism: Homo sapiens

Ligands in cell-cell communication lists:
IL20 (Interleukin-20): listed by CellChatDB (via LIANA), CellPhoneDB (via LIANA), Cellinker (via LIANA), ICELLNET (via LIANA), LIANA consensus, OmniPath ligrecextra; PMID 12351624, 12974481, 14580208, 11564763, 11163236, 15032600
IL24 (Interleukin-24): listed by CellChatDB (via LIANA), CellPhoneDB (via LIANA), Cellinker (via LIANA), ICELLNET (via LIANA), LIANA consensus, OmniPath ligrecextra; PMID 15032600, 11564763, 12974481
IL22 (Interleukin-22): listed by Cellinker (via LIANA), ICELLNET (via LIANA), LIANA consensus